Curated chemical-gene interactions, Comparative Toxicogenomics Database (part 15 of 16)
Organism: Mus musculus

- CDX2 protein inhibits the reaction [the compound deficiency results in increased negative regulation of catalase activity], in Testis, Epithelial Cells, Cell Line, Transformed (PMID 38295844)
- the compound deficiency results in increased negative regulation of catalase activity, in Testis, Epithelial Cells, Cell Line, Transformed (PMID 38295844)
- HIPK2 protein inhibits the reaction [[the compound deficiency co-treated with the compound] results in increased negative regulation of cell population proliferation], in Myocytes, Cardiac, Cells, Cultured (PMID 31837296)
- MIR144 mRNA promotes the reaction [[the compound deficiency co-treated with Glucose deficiency] results in increased negative regulation of cell population proliferation], in Hippocampus, Neurons, Cell Line, Transformed (PMID 29457851)
- NFE2L2 protein promotes the reaction [HIPK2 protein inhibits the reaction [[the compound deficiency co-treated with the compound] results in increased negative regulation of cell population proliferation]], in Myocytes, Cardiac, Cells, Cultured (PMID 31837296)
- [the compound deficiency co-treated with Glucose deficiency] results in increased negative regulation of cell population proliferation, in Hippocampus, Neurons, Cell Line, Transformed (PMID 28675767, 29457851)
- [the compound deficiency co-treated with the compound] results in increased negative regulation of cell population proliferation, in Myocytes, Cardiac, Cells, Cultured (PMID 31837296)
- the compound deficiency inhibits the reaction [flusilazole results in increased negative regulation of cell population proliferation], in Mouse Embryonic Stem Cells (PMID 34537371)
- the compound deficiency promotes the reaction [Valproic Acid results in increased negative regulation of cell population proliferation], in Mouse Embryonic Stem Cells (PMID 34537371)
- SIRT7 protein inhibits the reaction [[the compound deficiency co-treated with Glucose deficiency] results in increased negative regulation of cell population proliferation], in Hippocampus, Neurons, Cell Line, Transformed (PMID 28675767)
- N-(oxo-5,6-dihydrophenanthridin-2-yl)-N,N-dimethylacetamide hydrochloride inhibits the reaction [[the compound deficiency co-treated with Blood Glucose deficiency] results in increased negative regulation of cellular metabolic process], in Spinal Cord, Mitochondria (PMID 19640911)
- N-(oxo-5,6-dihydrophenanthridin-2-yl)-N,N-dimethylacetamide hydrochloride inhibits the reaction [[the compound deficiency co-treated with Blood Glucose deficiency] results in increased negative regulation of cellular metabolic process], in Hindlimb, Muscle, Skeletal, Mitochondria (PMID 16872633)
- [the compound deficiency co-treated with Blood Glucose deficiency] results in increased negative regulation of cellular metabolic process, in Spinal Cord, Mitochondria (PMID 19640911)
- [the compound deficiency co-treated with Blood Glucose deficiency] results in increased negative regulation of cellular metabolic process, in Hindlimb, Muscle, Skeletal, Mitochondria (PMID 16872633)
- the compound affects negative regulation of glucose import, in 3T3-L1 Cells (PMID 22535284)
- [the compound deficiency co-treated with Glucose deficiency] results in increased negative regulation of glutathione biosynthetic process, in Brain, Hippocampus, Neurons, Cell Line (PMID 39326406)
- Acetylcysteine inhibits the reaction [the compound deficiency results in increased negative regulation of glutathione peroxidase activity], in Testis, Epithelial Cells, Cell Line, Transformed (PMID 38295844)
- CDX2 protein inhibits the reaction [the compound deficiency results in increased negative regulation of glutathione peroxidase activity], in Testis, Epithelial Cells, Cell Line, Transformed (PMID 38295844)
- the compound deficiency results in increased negative regulation of glutathione peroxidase activity, in Testis, Epithelial Cells, Cell Line, Transformed (PMID 38295844)
- LINC01588 mRNA inhibits the reaction [[the compound deficiency co-treated with Blood Glucose deficiency] results in increased negative regulation of heart rate], in Heart (PMID 35258167)
- [the compound deficiency co-treated with Blood Glucose deficiency] results in increased negative regulation of heart rate, in Heart (PMID 35258167)
- the compound deficiency results in increased negative regulation of inhibitory synapse assembly, in Cerebral Cortex, Neurons, Cells, Cultured (PMID 29107683)
- beta-Naphthoflavone inhibits the reaction [the compound results in increased negative regulation of lung alveolus development], in Lung (PMID 29180065)
- the compound results in increased negative regulation of lung alveolus development, in Lung (PMID 29180065)
- the compound deficiency inhibits the reaction [LIF protein affects negative regulation of mitotic cell cycle], in Embryonic Stem Cells (PMID 26723917)
- the compound results in increased negative regulation of multicellular organism growth (PMID 29180065)
- Glutathione inhibits the reaction [the compound results in increased negative regulation of succinate dehydrogenase activity], in Liver (PMID 678250)
- the compound results in increased negative regulation of succinate dehydrogenase activity, in Liver (PMID 678250)
- Acetylcysteine inhibits the reaction [the compound deficiency results in increased negative regulation of superoxide dismutase activity], in Testis, Epithelial Cells, Cell Line, Transformed (PMID 38295844)
- [atractylenolide III co-treated with Edaravone] inhibits the reaction [[the compound deficiency co-treated with Glucose deficiency] results in increased negative regulation of superoxide dismutase activity], in Brain, Hippocampus, Neurons, Cell Line (PMID 39326406)
- CDX2 protein inhibits the reaction [the compound deficiency results in increased negative regulation of superoxide dismutase activity], in Testis, Epithelial Cells, Cell Line, Transformed (PMID 38295844)
- MIR144 mRNA promotes the reaction [[the compound deficiency co-treated with Glucose deficiency] results in increased negative regulation of superoxide dismutase activity], in Hippocampus, Neurons, Cell Line, Transformed (PMID 29457851)
- [the compound deficiency co-treated with Glucose deficiency] results in increased negative regulation of superoxide dismutase activity, in Hippocampus, Neurons, Cell Line, Transformed (PMID 29457851)
- [the compound deficiency co-treated with Glucose deficiency] results in increased negative regulation of superoxide dismutase activity, in Brain, Hippocampus, Neurons, Cell Line (PMID 39326406)
- the compound deficiency results in increased negative regulation of superoxide dismutase activity, in Testis, Epithelial Cells, Cell Line, Transformed (PMID 38295844)
- CYP1B1 gene mutant form inhibits the reaction [the compound results in increased neutrophil mediated immunity], in Lung, Neutrophils (PMID 29939353)
- the compound results in increased neutrophil mediated immunity, in Lung, Neutrophils (PMID 29939353)
- the compound deficiency results in decreased nucleus organization, in Hippocampus, Cells, Cultured, Cell Nucleus (PMID 24846829)
- [POLG gene mutant form results in decreased oxidative phosphorylation] which results in decreased metabolism of the compound, in Epidermis, Cell Line (PMID 30038268)
- the compound results in increased positive regulation of acute inflammatory response, in Lung, Epithelial Cells, Cell Line (PMID 39110510)
- wedelolactone inhibits the reaction [the compound results in increased positive regulation of acute inflammatory response], in Lung, Epithelial Cells, Cell Line (PMID 39110510)
- [the compound deficiency co-treated with Blood Glucose deficiency] results in increased positive regulation of apoptotic DNA fragmentation, in Hippocampus (PMID 16806698)
- Quercetin inhibits the reaction [[the compound deficiency co-treated with Blood Glucose deficiency] results in increased positive regulation of apoptotic DNA fragmentation], in Hippocampus (PMID 16806698)
- 2-(1,3-benzodioxol-5-yl)-N-(5-methyl-4-(1-(2-methylbenzoyl)-2,3-dihydroindol-5-yl)-1,3-thiazol-2-yl)acetamide inhibits the reaction [wedelolactone inhibits the reaction [the compound results in increased positive regulation of apoptotic process]], in Lung, Epithelial Cells, Cell Line (PMID 39110510)
- Acetylcysteine inhibits the reaction [the compound deficiency results in increased positive regulation of apoptotic process], in Testis, Epithelial Cells, Cell Line, Transformed (PMID 38295844)
- atractylenolide III inhibits the reaction [[the compound deficiency co-treated with Glucose deficiency] results in increased positive regulation of apoptotic process], in Brain, Hippocampus, Neurons, Cell Line (PMID 39326406)
- CDX2 protein inhibits the reaction [the compound deficiency results in increased positive regulation of apoptotic process], in Testis, Epithelial Cells, Cell Line, Transformed (PMID 38295844)
- CTNNB1 protein promotes the reaction [the compound deficiency results in increased positive regulation of apoptotic process], in Testis, Epithelial Cells, Cell Line, Transformed (PMID 38295844)
- Edaravone inhibits the reaction [[the compound deficiency co-treated with Glucose deficiency] results in increased positive regulation of apoptotic process], in Brain, Hippocampus, Neurons, Cell Line (PMID 39326406)
- HIPK2 protein inhibits the reaction [[the compound deficiency co-treated with the compound] results in increased positive regulation of apoptotic process], in Myocytes, Cardiac, Cells, Cultured (PMID 31837296)
- MFF protein promotes the reaction [[the compound deficiency co-treated with Blood Glucose deficiency] results in increased positive regulation of apoptotic process], in Heart (PMID 23867156)
- MIR144 mRNA promotes the reaction [[the compound deficiency co-treated with Glucose deficiency] results in increased positive regulation of apoptotic process], in Hippocampus, Neurons, Cell Line, Transformed (PMID 29457851)
- MIR761 mRNA inhibits the reaction [[the compound deficiency co-treated with Blood Glucose deficiency] results in increased positive regulation of apoptotic process], in Heart (PMID 23867156)
- NFE2L2 protein promotes the reaction [HIPK2 protein inhibits the reaction [[the compound deficiency co-treated with the compound] results in increased positive regulation of apoptotic process]], in Myocytes, Cardiac, Cells, Cultured (PMID 31837296)
- Octreotide inhibits the reaction [[[the compound deficiency co-treated with Blood Glucose deficiency] co-treated with [the compound co-treated with Blood Glucose]] results in increased positive regulation of apoptotic process], in Liver (PMID 35307376)
- [[the compound deficiency co-treated with Blood Glucose deficiency] co-treated with [the compound co-treated with Blood Glucose]] results in increased positive regulation of apoptotic process, in Liver (PMID 35307376)
- [the compound deficiency co-treated with Blood Glucose deficiency] results in increased positive regulation of apoptotic process, in Heart (PMID 23867156)
- [the compound deficiency co-treated with Glucose deficiency] results in increased positive regulation of apoptotic process, in Myocardium (PMID 25488258)
- [the compound deficiency co-treated with Glucose deficiency] results in increased positive regulation of apoptotic process, in Hippocampus, Neurons, Cell Line, Transformed (PMID 29457851)
- [the compound deficiency co-treated with Glucose deficiency] results in increased positive regulation of apoptotic process, in Brain, Hippocampus, Neurons, Cell Line (PMID 39326406)
- [the compound deficiency co-treated with the compound] results in increased positive regulation of apoptotic process, in Myocytes, Cardiac, Cells, Cultured (PMID 31837296)
- [the compound deficiency co-treated with the compound] results in increased positive regulation of apoptotic process, in Liver, Hepatocytes (PMID 35307376)
- the compound deficiency results in increased positive regulation of apoptotic process, in Testis, Epithelial Cells, Cell Line, Transformed (PMID 38295844)
- the compound results in increased positive regulation of apoptotic process, in Lung, Epithelial Cells, Cell Line (PMID 39110510)
- the compound results in increased positive regulation of apoptotic process, in Lung (PMID 39110510)
- Resveratrol inhibits the reaction [[the compound deficiency co-treated with Glucose deficiency] results in increased positive regulation of apoptotic process], in Myocardium (PMID 25488258)
- SIRT1 promotes the reaction [SNHG12 mRNA inhibits the reaction [[the compound deficiency co-treated with the compound] results in increased positive regulation of apoptotic process]], in Liver, Hepatocytes (PMID 35307376)
- SNHG12 mRNA inhibits the reaction [[the compound deficiency co-treated with the compound] results in increased positive regulation of apoptotic process], in Liver, Hepatocytes (PMID 35307376)
- SNHG12 mRNA promotes the reaction [Octreotide inhibits the reaction [[[the compound deficiency co-treated with Blood Glucose deficiency] co-treated with [the compound co-treated with Blood Glucose]] results in increased positive regulation of apoptotic process]], in Liver (PMID 35307376)
- VDAC1 protein inhibits the reaction [Resveratrol inhibits the reaction [[the compound deficiency co-treated with Glucose deficiency] results in increased positive regulation of apoptotic process]], in Myocardium (PMID 25488258)
- VDAC1 protein promotes the reaction [[the compound deficiency co-treated with Glucose deficiency] results in increased positive regulation of apoptotic process], in Myocardium (PMID 25488258)
- wedelolactone inhibits the reaction [the compound results in increased positive regulation of apoptotic process], in Lung (PMID 39110510)
- YAP1 promotes the reaction [SNHG12 mRNA inhibits the reaction [[the compound deficiency co-treated with the compound] results in increased positive regulation of apoptotic process]], in Liver, Hepatocytes (PMID 35307376)
- [Blood Glucose deficiency co-treated with the compound deficiency] results in decreased positive regulation of ATP biosynthetic process, in Liver (PMID 28477916)
- genipin inhibits the reaction [[Blood Glucose deficiency co-treated with the compound deficiency] results in decreased positive regulation of ATP biosynthetic process], in Liver (PMID 28477916)
- epigallocatechin gallate inhibits the reaction [[the compound deficiency co-treated with Blood Glucose deficiency] results in increased positive regulation of autophagosome assembly], in Myocytes, Cardiac (PMID 34740634)
- [the compound deficiency co-treated with Blood Glucose deficiency] results in increased positive regulation of autophagosome assembly, in Myocytes, Cardiac (PMID 34740634)
- [Blood Glucose deficiency co-treated with the compound deficiency] results in increased positive regulation of autophagy of mitochondrion, in Liver (PMID 28477916)
- genipin inhibits the reaction [[Blood Glucose deficiency co-treated with the compound deficiency] results in increased positive regulation of autophagy of mitochondrion], in Liver (PMID 28477916)
- [NF1 gene mutant form results in increased susceptibility to the compound] which results in increased positive regulation of blood vessel branching, in Retina (PMID 29847659)
- Amphibian Venoms inhibits the reaction [[the compound deficiency co-treated with Glucose deficiency] results in increased positive regulation of cell death], in Hippocampus (PMID 29174112)
- C3 promotes the reaction [[the compound deficiency co-treated with Glucose deficiency] results in increased positive regulation of cell death], in Cerebral Cortex, Neurons, Cells, Cultured (PMID 23199288)
- [[Copper co-treated with the compound] results in increased chemical synthesis of 2-tert-butyl-4-quinone] which results in increased positive regulation of cell death, in 3T3 Cells (PMID 22466069)
- [the compound deficiency co-treated with Glucose deficiency] results in increased positive regulation of cell death, in Cerebral Cortex, Neurons, Cells, Cultured (PMID 23199288)
- [the compound deficiency co-treated with Glucose deficiency] results in increased positive regulation of cell death, in Hippocampus (PMID 29174112)
- the compound deficiency results in increased positive regulation of cell population proliferation (PMID 35179300)
- Omeprazole promotes the reaction [the compound results in increased positive regulation of cellular extravasation], in Lung, Macrophages (PMID 26272953)
- the compound results in increased positive regulation of cellular extravasation, in Lung, Macrophages (PMID 26272953)
- the compound deficiency results in increased positive regulation of cellular response to hypoxia, in Brain (PMID 25937538)
- epigallocatechin gallate inhibits the reaction [[the compound deficiency co-treated with Blood Glucose deficiency] results in increased positive regulation of cytolysis], in Myocytes, Cardiac (PMID 34740634)
- LINC01588 mRNA inhibits the reaction [[the compound deficiency co-treated with Blood Glucose deficiency] results in increased positive regulation of cytolysis], in Heart (PMID 35258167)
- [the compound deficiency co-treated with Blood Glucose deficiency] results in increased positive regulation of cytolysis, in Myocytes, Cardiac (PMID 34740634)
- [the compound deficiency co-treated with Blood Glucose deficiency] results in increased positive regulation of cytolysis, in Heart (PMID 35258167)
- the compound deficiency results in increased positive regulation of exosomal secretion (PMID 35179300)
- [the compound deficiency results in increased positive regulation of exosomal secretion] which results in increased expression of ARID3A mRNA (PMID 35179300)
- [the compound deficiency results in increased positive regulation of exosomal secretion] which results in increased expression of HMMR-AS1 (PMID 35179300)
- the compound results in increased positive regulation of ferroptosis, in Lung, Epithelial Cells, Cell Line (PMID 39110510)
- the compound results in increased positive regulation of ferroptosis, in Lung (PMID 39110510)
- wedelolactone inhibits the reaction [the compound results in increased positive regulation of ferroptosis], in Lung (PMID 39110510)
- the compound affects positive regulation of glycerol transport, in 3T3-L1 Cells (PMID 22535284)
- Omeprazole promotes the reaction [the compound results in increased positive regulation of inflammatory response], in Lung (PMID 26272953)
- the compound affects positive regulation of inflammatory response, in 3T3-L1 Cells (PMID 22535284)
- the compound results in increased positive regulation of inflammatory response, in Lung (PMID 26272953)
- the compound affects positive regulation of interleukin-6 production, in 3T3-L1 Cells (PMID 22535284)
- AK1 gene mutant form inhibits the reaction [the compound deficiency results in increased positive regulation of kinase activity], in Heart (PMID 11390963)
- the compound deficiency results in increased positive regulation of kinase activity, in Heart (PMID 11390963)
- Acetylcysteine inhibits the reaction [the compound deficiency results in increased positive regulation of lipid catabolic process], in Testis, Epithelial Cells, Cell Line, Transformed (PMID 38295844)
- atractylenolide III inhibits the reaction [[the compound deficiency co-treated with Glucose deficiency] results in increased positive regulation of lipid catabolic process], in Brain, Hippocampus, Neurons, Cell Line (PMID 39326406)
- CDX2 protein inhibits the reaction [the compound deficiency results in increased positive regulation of lipid catabolic process], in Testis, Epithelial Cells, Cell Line, Transformed (PMID 38295844)
- Edaravone inhibits the reaction [[the compound deficiency co-treated with Glucose deficiency] results in increased positive regulation of lipid catabolic process], in Brain, Hippocampus, Neurons, Cell Line (PMID 39326406)
- [the compound deficiency co-treated with Glucose deficiency] results in increased positive regulation of lipid catabolic process, in Brain, Hippocampus, Neurons, Cell Line (PMID 39326406)
- the compound deficiency results in increased positive regulation of lipid catabolic process, in Testis, Epithelial Cells, Cell Line, Transformed (PMID 38295844)
- the compound deficiency results in increased positive regulation of macrophage activation (PMID 35179300)
- beta-Naphthoflavone inhibits the reaction [the compound results in increased positive regulation of macrophage chemotaxis], in Lung (PMID 29180065)
- the compound results in increased positive regulation of macrophage chemotaxis, in Lung (PMID 29180065)
- the compound results in increased positive regulation of macrophage chemotaxis, in Lung, Macrophages (PMID 39110510)
- wedelolactone inhibits the reaction [the compound results in increased positive regulation of macrophage chemotaxis], in Lung, Macrophages (PMID 39110510)
- MFF protein promotes the reaction [[the compound deficiency co-treated with Blood Glucose deficiency] results in increased positive regulation of mitochondrial fission], in Heart (PMID 23867156)
- MIR761 mRNA inhibits the reaction [[the compound deficiency co-treated with Blood Glucose deficiency] results in increased positive regulation of mitochondrial fission], in Heart (PMID 23867156)
- [the compound deficiency co-treated with Blood Glucose deficiency] results in increased positive regulation of mitochondrial fission, in Heart (PMID 23867156)
- [the compound deficiency co-treated with Glucose deficiency] results in increased positive regulation of mitochondrial membrane permeability, in Mitochondria, Heart (PMID 25488258)
- Resveratrol inhibits the reaction [[the compound deficiency co-treated with Glucose deficiency] results in increased positive regulation of mitochondrial membrane permeability], in Mitochondria, Heart (PMID 25488258)
- VDAC1 protein inhibits the reaction [Resveratrol inhibits the reaction [[the compound deficiency co-treated with Glucose deficiency] results in increased positive regulation of mitochondrial membrane permeability]], in Mitochondria, Heart (PMID 25488258)
- VDAC1 protein promotes the reaction [[the compound deficiency co-treated with Glucose deficiency] results in increased positive regulation of mitochondrial membrane permeability], in Mitochondria, Heart (PMID 25488258)
- the compound affects positive regulation of monocyte chemotactic protein-1 production, in 3T3-L1 Cells (PMID 22535284)
- N-(oxo-5,6-dihydrophenanthridin-2-yl)-N,N-dimethylacetamide hydrochloride inhibits the reaction [[the compound deficiency co-treated with Blood Glucose deficiency] results in increased positive regulation of NAD+ ADP-ribosyltransferase activity], in Anterior Horn Cells (PMID 15696051)
- [the compound deficiency co-treated with Blood Glucose deficiency] results in increased positive regulation of NAD+ ADP-ribosyltransferase activity, in Anterior Horn Cells (PMID 15696051)
- 1-(3,4-dihydroxyphenyl)-3-(2-methoxyphenyl)prop-2-en-1-one inhibits the reaction [[the compound deficiency co-treated with Blood Glucose deficiency] results in increased positive regulation of neuron apoptotic process], in Retinal Ganglion Cells (PMID 28063877)
- LY96 promotes the reaction [[the compound deficiency co-treated with Blood Glucose deficiency] results in increased positive regulation of neuron apoptotic process], in Retinal Ganglion Cells (PMID 28063877)
- [the compound deficiency co-treated with Blood Glucose deficiency] results in increased positive regulation of neuron apoptotic process, in Hippocampus (PMID 16806698)
- [the compound deficiency co-treated with Blood Glucose deficiency] results in increased positive regulation of neuron apoptotic process, in Retinal Ganglion Cells (PMID 28063877)
- Quercetin inhibits the reaction [[the compound deficiency co-treated with Blood Glucose deficiency] results in increased positive regulation of neuron apoptotic process], in Hippocampus (PMID 16806698)
- N-(oxo-5,6-dihydrophenanthridin-2-yl)-N,N-dimethylacetamide hydrochloride inhibits the reaction [[the compound deficiency co-treated with Blood Glucose deficiency] results in increased positive regulation of neuron death], in Anterior Horn Cells, Motor Neurons (PMID 15696051)
- [the compound deficiency co-treated with Blood Glucose deficiency] results in increased positive regulation of neuron death, in Anterior Horn Cells, Motor Neurons (PMID 15696051)
- [the compound deficiency co-treated with Glucose deficiency] results in increased positive regulation of neuron death, in Hippocampus, Neurons, Cell Line, Transformed (PMID 28675767)
- PARP1 gene mutant form inhibits the reaction [[the compound deficiency co-treated with Blood Glucose deficiency] results in increased positive regulation of neuron death], in Anterior Horn Cells, Motor Neurons (PMID 15696051)
- SIRT7 protein inhibits the reaction [[the compound deficiency co-treated with Glucose deficiency] results in increased positive regulation of neuron death], in Hippocampus, Neurons, Cell Line, Transformed (PMID 28675767)
- beta-Naphthoflavone inhibits the reaction [the compound results in increased positive regulation of neutrophil chemotaxis], in Lung (PMID 29180065)
- the compound results in increased positive regulation of neutrophil chemotaxis, in Lung (PMID 29180065)
- CYP1B1 gene mutant form inhibits the reaction [the compound results in increased positive regulation of neutrophil extravasation], in Lung, Neutrophils (PMID 29939353)
- the compound results in increased positive regulation of neutrophil extravasation, in Lung, Neutrophils (PMID 29939353, 39110510)
- wedelolactone inhibits the reaction [the compound results in increased positive regulation of neutrophil extravasation], in Lung, Neutrophils (PMID 39110510)
- [Blood Glucose deficiency co-treated with the compound deficiency] results in increased positive regulation of nitric oxide biosynthetic process, in Microglia, Cell Line, Transformed (PMID 29560022)
- HU 308 inhibits the reaction [[Blood Glucose deficiency co-treated with the compound deficiency] results in increased positive regulation of nitric oxide biosynthetic process], in Microglia, Cell Line, Transformed (PMID 29560022)
- iodopravadoline inhibits the reaction [peoniflorin inhibits the reaction [[Blood Glucose deficiency co-treated with the compound deficiency] results in increased positive regulation of nitric oxide biosynthetic process]], in Microglia, Cell Line, Transformed (PMID 29560022)
- iodopravadoline promotes the reaction [[Blood Glucose deficiency co-treated with the compound deficiency] results in increased positive regulation of nitric oxide biosynthetic process], in Microglia, Cell Line, Transformed (PMID 29560022)
- peoniflorin inhibits the reaction [[Blood Glucose deficiency co-treated with the compound deficiency] results in increased positive regulation of nitric oxide biosynthetic process], in Microglia, Cell Line, Transformed (PMID 29560022)
- Butylhydroxybutylnitrosamine promotes the reaction [[[Pyruvic Acid co-treated with malic acid] results in increased positive regulation of oxygen metabolic process] which results in increased reduction of the compound], in Mitochondria, Liver (PMID 22095756)
- Butylhydroxybutylnitrosamine promotes the reaction [[Succinic Acid results in increased positive regulation of oxygen metabolic process] which results in increased reduction of the compound], in Mitochondria, Liver (PMID 22095756)
- [[Pyruvic Acid co-treated with malic acid] results in increased positive regulation of oxygen metabolic process] which results in increased reduction of the compound, in Mitochondria, Liver (PMID 22095756)
- [Succinic Acid results in increased positive regulation of oxygen metabolic process] which results in increased reduction of the compound, in Mitochondria, Liver (PMID 22095756)
- the compound affects positive regulation of prostaglandin biosynthetic process, in Lung (PMID 22565502)
- MIR144 mRNA inhibits the reaction [[the compound deficiency co-treated with Glucose deficiency] results in increased positive regulation of protein import into nucleus], in Hippocampus, Neurons, Cell Line, Transformed (PMID 29457851)
- MIR144 mRNA inhibits the reaction [[[the compound deficiency co-treated with Glucose deficiency] results in increased positive regulation of protein import into nucleus] which affects the localization of NFE2L2 protein], in Hippocampus, Neurons, Cell Line, Transformed (PMID 29457851)
- [the compound deficiency co-treated with Glucose deficiency] results in increased positive regulation of protein import into nucleus, in Hippocampus, Neurons, Cell Line, Transformed (PMID 29457851)
- [[the compound deficiency co-treated with Glucose deficiency] results in increased positive regulation of protein import into nucleus] which affects the localization of NFE2L2 protein, in Hippocampus, Neurons, Cell Line, Transformed (PMID 29457851)
- [Blood Glucose deficiency co-treated with the compound deficiency] results in increased positive regulation of protein localization to nucleus, in Microglia, Cell Line, Transformed (PMID 29560022)
- [[Blood Glucose deficiency co-treated with the compound deficiency] results in increased positive regulation of protein localization to nucleus] which affects the localization of RELA protein, in Microglia, Cell Line, Transformed (PMID 29560022)
- HIPK2 protein promotes the reaction [[the compound deficiency co-treated with the compound] results in increased positive regulation of protein localization to nucleus], in Myocytes, Cardiac, Cells, Cultured (PMID 31837296)
- HIPK2 protein promotes the reaction [[[the compound deficiency co-treated with the compound] results in increased positive regulation of protein localization to nucleus] which affects the localization of NFE2L2 protein], in Myocytes, Cardiac, Cells, Cultured (PMID 31837296)

Compound: Oxygen (MeSH D010100)
